# ZFX (zinc finger protein X-linked)

Organism: Homo sapiens
Source: CollecTRI2
Regulator class: DNA-binding transcription factor
Content: signed links from curated resources and from text mining of abstracts (ExTRI2); counts in brackets are statements of an increase or a decrease

Activated targets (13):
- ABCB1 (ATP binding cassette subfamily B member 1): ExTRI2; PMID 33662636
- AKT1 (AKT serine/threonine kinase 1): ExTRI2 (2 up, 0 down); PMID 31432109, 26912059
- B4GALT1 (beta-1,4-galactosyltransferase 1): ExTRI2; PMID 27797721, 29534163
- CCND1 (cyclin D1): ExTRI2 (3 up, 1 down); PMID 37864206, 24448637, 25441684, 26912059
- CCNE1 (cyclin E1): ExTRI2; PMID 26912059
- CDK4 (cyclin dependent kinase 4): ExTRI2; PMID 25441684
- CTNNB1 (catenin beta 1): ExTRI2 (2 up, 0 down); PMID 28156061
- MYC (MYC proto-oncogene, bHLH transcription factor): ExTRI2 (4 up, 0 down); PMID 24831540, 37864206
- NANOG (Nanog homeobox): ExTRI2 (2 up, 0 down); PMID 24585547, 27566731
- SOX2 (SRY-box transcription factor 2): ExTRI2 (2 up, 0 down); PMID 24585547, 27566731
- TBX3 (T-box transcription factor 3): ExTRI2; PMID 17448993
- TCL1A (TCL1 family AKT coactivator A): ExTRI2; PMID 17448993
- UBE2J1 (ubiquitin conjugating enzyme E2 J1): ExTRI2 (3 up, 0 down); PMID 33632059, 25164012

Repressed targets (4):
- FBP1 (fructose-bisphosphatase 1): SIGNOR (0 up, 3 down); PMID 30616754
- MAPK1 (mitogen-activated protein kinase 1): ExTRI2 (1 up, 1 down); PMID 24448637, 23587796
- CDH1 (cadherin 1): ExTRI2; PMID 26097576
- DUSP5 (dual specificity phosphatase 5): ExTRI2 (0 up, 2 down); PMID 26967242

Targets with no sign in the literature, given a positive sign by the database's default rules (5):
- PTPMT1 (protein tyrosine phosphatase mitochondrial 1): ExTRI2; PMID 24485662
- IDH2 (isocitrate dehydrogenase (NADP(+)) 2): ExTRI2; PMID 24485662
- DIS3L (DIS3 like exosome 3'-5' exoribonuclease): ExTRI2; PMID 25164012
- PRPS2 (phosphoribosyl pyrophosphate synthetase 2): ExTRI2; PMID 1315458
- WNT3 (Wnt family member 3): ExTRI2; PMID 37864206
